Mitochondrial pathway: Mitochondrial outer membrane
Species: Mus musculus
Database: MitoCarta3.0 (Rath et al. 2021, PMID:33174596)
Parent terms: is a MitoCarta3.0 mitochondrial proteome

Members (110):
- Abcb6 (ATP-binding cassette, sub-family B member 6)
- Acacb (acetyl-Coenzyme A carboxylase beta)
- Acsl1 (acyl-CoA synthetase long-chain family member 1)
- Acsl6 (acyl-CoA synthetase long-chain family member 6)
- Agpat4 (1-acylglycerol-3-phosphate O-acyltransferase 4)
- Agpat5 (1-acylglycerol-3-phosphate O-acyltransferase 5)
- Ahcyl1 (S-adenosylhomocysteine hydrolase-like 1)
- Akap1 (A kinase anchor protein 1)
- Akap10 (A kinase anchor protein 10)
- Armc10 (armadillo repeat containing 10)
- Armcx1 (armadillo repeat containing, X-linked 1)
- Armcx3 (armadillo repeat containing, X-linked 3)
- Atad1 (ATPase family, AAA domain containing 1)
- Bad (BCL2-associated agonist of cell death)
- Bak1 (BCL2-antagonist/killer 1)
- Bax (BCL2-associated X protein)
- Bbc3 (BCL2 binding component 3)
- Bcl2 (B cell leukemia/lymphoma 2)
- Bcl2a1d (B cell leukemia/lymphoma 2 related protein A1d)
- Bcl2l1 (BCL2-like 1)
- Bcl2l10 (Bcl2-like 10)
- Bcl2l11 (BCL2 like 11)
- Bcl2l13 (BCL2 like 13)
- Bcl2l2 (BCL2-like 2)
- Bid (BH3 interacting domain death agonist)
- Bik (BCL2-interacting killer)
- Bnip3 (BCL2/adenovirus E1B interacting protein 3)
- Bnip3l (BCL2/adenovirus E1B interacting protein 3-like)
- Bok (BCL2-related ovarian killer)
- Casp8 (caspase 8)
- Cisd1 (CDGSH iron sulfur domain 1)
- Cpt1a (carnitine palmitoyltransferase 1a, liver)
- Cpt1b (carnitine palmitoyltransferase 1b, muscle)
- Cpt1c (carnitine palmitoyltransferase 1c)
- Cstad (CSA-conditional, T cell activation-dependent protein)
- Cyb5b (cytochrome b5 type B)
- Cyb5r3 (cytochrome b5 reductase 3)
- Dmpk (dystrophia myotonica-protein kinase)
- Dnajc11 (DnaJ heat shock protein family (Hsp40) member C11)
- Dnm1l (dynamin 1-like)
- Fis1 (fission, mitochondrial 1)
- Fkbp8 (FK506 binding protein 8)
- Fundc1 (FUN14 domain containing 1)
- Fundc2 (FUN14 domain containing 2)
- Gdap1 (ganglioside-induced differentiation-associated-protein 1)
- Gpat2 (glycerol-3-phosphate acyltransferase 2, mitochondrial)
- Kmo (kynurenine 3-monooxygenase)
- Maoa (monoamine oxidase A)
- Maob (monoamine oxidase B)
- Marchf5 (membrane associated ring-CH-type finger 5)
- Mavs (mitochondrial antiviral signaling protein)
- Mcl1 (myeloid cell leukemia sequence 1)
- Mff (mitochondrial fission factor)
- Mfn1 (mitofusin 1)
- Mfn2 (mitofusin 2)
- Mgst3 (microsomal glutathione S-transferase 3)
- Mief2 (mitochondrial elongation factor 2)
- Miga1 (mitoguardin 1)
- Miga2 (mitoguardin 2)
- Mtarc1 (mitochondrial amidoxime reducing component 1)
- Mtarc2 (mitochondrial amidoxime reducing component 2)
- Mtch1 (mitochondrial carrier 1)
- Mtch2 (mitochondrial carrier 2)
- Mtx1 (metaxin 1)
- Mtx2 (metaxin 2)
- Mtx3 (metaxin 3)
- Mul1 (mitochondrial ubiquitin ligase activator of NFKB 1)
- Myo19 (myosin XIX)
- Neu4 (sialidase 4)
- Nme3 (NME/NM23 nucleoside diphosphate kinase 3)
- Ociad1 (OCIA domain containing 1)
- Opa3 (optic atrophy 3)
- Oxr1 (oxidation resistance 1)
- Park7 (Parkinson disease (autosomal recessive, early onset) 7)
- Pgam5 (phosphoglycerate mutase family member 5)
- Pigbos1 (Pigb opposite strand 1)
- Pink1 (PTEN induced putative kinase 1)
- Pld6 (phospholipase D family member 6)
- Pmaip1 (phorbol-12-myristate-13-acetate-induced protein 1)
- Prkn (parkin RBR E3 ubiquitin protein ligase)
- Ptrh2 (peptidyl-tRNA hydrolase 2)
- Rab24 (RAB24, member RAS oncogene family)
- Rhot1 (ras homolog family member T1)
- Rhot2 (ras homolog family member T2)
- Rmdn1 (regulator of microtubule dynamics 1)
- Rmdn3 (regulator of microtubule dynamics 3)
- Samm50 (SAMM50 sorting and assembly machinery component)
- Septin4 (septin 4)
- Serac1 (serine active site containing 1)
- Slc25a46 (solute carrier family 25, member 46)
- Smim8 (small integral membrane protein 8)
- Spire1 (spire type actin nucleation factor 1)
- Stx17 (syntaxin 17)
- Synj2bp (synaptojanin 2 binding protein)
- Tomm20 (translocase of outer mitochondrial membrane 20)
- Tomm20l (translocase of outer mitochondrial membrane 20-like)
- Tomm22 (translocase of outer mitochondrial membrane 22)
- Tomm34 (translocase of outer mitochondrial membrane 34)
- Tomm40 (translocase of outer mitochondrial membrane 40)
- Tomm40l (translocase of outer mitochondrial membrane 40-like)
- Tomm5 (translocase of outer mitochondrial membrane 5)
- Tomm6 (translocase of outer mitochondrial membrane 6)
- Tomm7 (translocase of outer mitochondrial membrane 7)
- Tomm70a (translocase of outer mitochondrial membrane 70A)
- Tspo (translocator protein)
- Usp30 (ubiquitin specific peptidase 30)
- Vdac1 (voltage-dependent anion channel 1)
- Vdac2 (voltage-dependent anion channel 2)
- Vdac3 (voltage-dependent anion channel 3)
- Vps13d (vacuolar protein sorting 13D)
